A KEGG ortholog group

Reactions catalysed:
- 3-Hydroxyoctadecanoyl-CoA <=> (2E)-Octadecenoyl-CoA + H2O (R07760)
- Very-long-chain (3R)-3-hydroxyacyl-CoA <=> Very-long-chain trans-2,3-dehydroacyl-CoA + H2O (R10827)

Pathways:
- Fatty acid elongation (map00062)
- Biosynthesis of unsaturated fatty acids (map01040)
- Metabolic pathways (map01100)
- Biosynthesis of secondary metabolites (map01110)
- Fatty acid metabolism (map01212)

Modules:
- Fatty acid elongation in endoplasmic reticulum (M00415)

Diseases:
- Congenital myopathy (H01810)

Functional classification:
- KEGG Orthology (KO) > Brite Hierarchies > Protein families: metabolism > Lipid biosynthesis proteins
- Enzymes > 4. Lyases > 4.2  Carbon-oxygen lyases > 4.2.1  Hydro-lyases > 4.2.1.134  this ortholog
- Lipid biosynthesis proteins > Fatty acid synthase > Component type

Name of this ortholog: very-long-chain (3R)-3-hydroxyacyl-CoA dehydratase
KEGG ortholog K10703
Symbol: HACD, PHS1, PAS2
EC: 4.2.1.134

Genes in model organisms:
- Homo sapiens (human): HACD2, HACD4, HACD3, HACD1
- Mus musculus (house mouse): Hacd1, Hacd3, Hacd4, Hacd2
- Drosophila melanogaster (fruit fly): Hacd1, Hacd2
- Caenorhabditis elegans (nematode): hpo-8
- Saccharomyces cerevisiae (budding yeast): PHS1
- Arabidopsis thaliana (thale cress): PAS2, AT5G59770
- Rattus norvegicus (rat): Hacd2, Hacd3, Hacd4, Hacd1
- Danio rerio (zebrafish): hacd2, hacd3, hacd1, hacd4
- Schizosaccharomyces pombe (fission yeast): phs1
- Oryza sativa japonica (Japanese rice): 107277374, 4324520, 4324521, 4324522, HACD, 4339019, 9272625

References:
- Denic V and Weissman JS. A molecular caliper mechanism for determining very long-chain fatty acid length. Cell 130:663-77 (2007) PMID:17719544 [S.cerevisiae]
- Ikeda M et al. Characterization of four mammalian 3-hydroxyacyl-CoA dehydratases involved in very long-chain fatty acid synthesis. FEBS Lett 582:2435-40 (2008) doi:10.1016/j.febslet.2008.06.007
